Baiap2l1: innate immunity interactions
Curated in InnateDB. Organism: Mus musculus.

Baiap2l1 interacts with Pcbp2 (physical association). anti bait coimmunoprecipitation, macrophage, bone marrow, PMID 26348439
Complex of 3 interactors (physical association). anti bait coimmunoprecipitation, macrophage, peritoneal macrophage, PMID 26348439